Organism: Homo sapiens
Source: UniProt tissue, tissue

Members (2):
1. NAA15, NIBAN1

Category: Papillary thyroid carcinomas